# The 1-Acyl-sn-Glycerol-3-Phosphate Acyltransferase gamma (AGPAT3) Family (TC 9.B.447)

Transporter Classification Database family. Class 9: Incompletely Characterized Transport Systems; subclass 9.B: Putative transport proteins.

The 1-Acyl-sn-Glycerol-3-Phosphate Acyltransferase gamma (AGPAT3) Family Acylation of diverse carbohydrates occurs across all domains of life and can be catalysed by proteins with a membrane bound acyltransferase-3 (AT3) domain (PF01757) (Newman et al. 2023). In bacteria, these proteins are essential in processes including symbiosis, resistance to viruses and antimicrobials, and biosynthesis of antibiotics Evolutionary co-variance analysis has been used to build a computational model of the structure of a bacterial O-antigen modifying acetyltransferase, OafB. The resulting structure exhibited a novel fold for the AT3 domain, which molecular dynamics simulations demonstrated is stable in the membrane. The AT3 domain contains 10 transmembrane helices arranged to form a large cytoplasmic cavity lined by residues known to be essential for function. Further molecular dynamics simulations support a model in which the acyl-CoA donor spans the membrane through accessing a pore created by movement of an important loop capping the inner cavity, enabling OafB to present the acetyl group close to the likely catalytic resides on the extracytoplasmic surface. Limited but important interactions with the fused SGNH domain in OafB were identified, and modelling suggests this domain is mobile and can both accept acyl-groups from the AT3 domain and then reach beyond the membrane to access acceptor substrates. This new general model of AT3 function provides a framework for the development of inhibitors that could abrogate critical functions of bacterial pathogens (Newman et al. 2023).